Curated chemical-gene interactions, Comparative Toxicogenomics Database
Organism: Coturnix japonica

The compound results in increased expression of mRNA:
- RARB (PMID 9786419)

Compound: vitamin A2 (MeSH C024366)
